Pathway figure: Biological Activity of 3-O-Acetyl-11-keto-Beta-Boswellic Acid in Nervous System Diseases
Paper: The Biological Activity of 3-O-Acetyl-11-keto-β-Boswellic Acid in Nervous System Diseases. Yuqing Gong, et al. Neuromolecular Med. 2022 Mar 18 ;24(4):374-384. PMC8931781, F1
Possible Homo sapiens genes, matched automatically to the figure's text: TLR4, KEAP1, GADD45A, IL1B

Caption: The major central nervous system signaling pathways influenced by AKBA. Inhibition of 5-LOX to prevent the formation of leukotrienes. 2. Inhibition of the NF-κB signaling pathway. 3. Promotion of ERK pathway phosphorylation. 4. Cell cycle arrest at G2/M to induce cell apoptosis. 5. Upregulation of the expression of Nrf2 and HO-1
